A KEGG ortholog group

Functional classification
  KEGG Orthology (KO) > Brite Hierarchies > Protein families: genetic information processing > Chromosome and associated proteins
  Chromosome and associated proteins > Eukaryotic type > Centrosome formation proteins > Microtubules and associated factors > Microtubule-associated proteins

Name of this ortholog: tubulin epsilon and delta complex protein 2
KEGG ortholog K28134
Symbol: TEDC2

Genes in model organisms
  Homo sapiens (human): TEDC2
  Mus musculus (house mouse): Tedc2
  Rattus norvegicus (rat): Tedc2
  Danio rerio (zebrafish): tedc2

References
  Breslow DK et al. A CRISPR-based screen for Hedgehog signaling provides insights into ciliary function and ciliopathies. Nat Genet 50:460-471 (2018) PMID:29459677
